Schematic overview of the melatonin/CRH signaling pathway in hamster Leydig cells
Local Actions of Melatonin in Somatic Cells of the Testis. Mónica Beatriz Frungieri, et al. Int J Mol Sci. 2017 Jun;18(6):1170. PMC5485994, Figure 2

Schematic overview of the melatonin/CRH signaling pathway in hamster Leydig cells. Melatonin locally stimulates CRH production in hamster Leydig cells. Thus, activation of tyrosine phosphatases via Crh-r1 receptors leads to reduced phosphorylation levels of erk 44/42 and jnk 54/46, down-regulation of c-jun and c-fos expression, inhibition of the transcription factors phosphorylation, decreased expression of StAR and consequently, diminished androgen production [,]. Green arrows/+ symbolize stimulatory effects. Red arrows/- symbolize inhibitory effects.
